Jerby2010_Liver_Metabolism (BioModels MODEL1009150002): Cholesterol Metabolism
Organism: an unnamed organism
34 reactions and 26 genes.

1. Hydroxymethylglutaryl CoA reductase (ir), EC 1.1.1.34
   2 H+ + Hydroxymethylglutaryl-CoA + 2 NADPH => CoA + (R)-Mevalonate + 2 NADP+  (peroxisome)
   Genes: 3156.1

2. mevalonate kinase (atp), EC 2.7.1.36
   ATP + (R)-Mevalonate => (R)-5-Phosphomevalonate + ADP + H+  (peroxisome)
   Genes: 4598.1

3. phosphomevalonate kinase, EC 2.7.4.2
   (R)-5-Phosphomevalonate + ATP => (R)-5-Diphosphomevalonate + ADP  (peroxisome)
   Genes: 10654.1

4. diphosphomevalonate decarboxylase, EC 4.1.1.33
   (R)-5-Diphosphomevalonate + ATP => ADP + CO2 + Isopentenyl diphosphate + Phosphate  (peroxisome)
   Genes: 4597.1

5. dimethylallyltranstransferase, EC 2.5.1.1
   Dimethylallyl diphosphate + Isopentenyl diphosphate => Geranyl diphosphate + Diphosphate  (peroxisome)
   Genes: 2224.1

6. geranyltranstransferase, EC 2.5.1.10
   Geranyl diphosphate + Isopentenyl diphosphate => Farnesyl diphosphate + Diphosphate  (peroxisome)
   Genes: 2224.1

7. isopentenyl-diphosphate D-isomerase, EC 5.3.3.2
   Isopentenyl diphosphate <=> Dimethylallyl diphosphate  (peroxisome)
   Genes: (3422.1) or (91734.1)

8. acetyl-CoA C-acetyltransferase
   2 Acetyl-CoA => Acetoacetyl-CoA + CoA  (cytoplasm)
   Genes: 39.1

9. Hydroxymethylglutaryl CoA synthase (ir)
   Acetoacetyl-CoA + Acetyl-CoA + H2O => CoA + H+ + Hydroxymethylglutaryl-CoA  (cytoplasm)
   Genes: (3157.2) or (3157.1)

10. hydroxymethylglutaryl-CoA lyase, EC 4.1.3.4
   Hydroxymethylglutaryl-CoA => Acetoacetate + Acetyl-CoA  (peroxisome)
   Genes: 3155.1

11. Squalene synthase, EC 2.5.1.21
   2 Farnesyl diphosphate + H+ + NADPH => NADP+ + 2 Diphosphate + Squalene  (endoplasmic_reticulum)
   Genes: 2222.1

12. Squalene epoxidase, endoplasmic reticular (NADP), EC 1.14.13.132, 1.14.14.17, 1.14.99.7
   H+ + NADPH + O2 + Squalene => (S)-Squalene-2,3-epoxide + H2O + NADP+  (endoplasmic_reticulum)
   Genes: 6713.1

13. lanosterol synthase, EC 5.4.99.7
   (S)-Squalene-2,3-epoxide => Lanosterol  (endoplasmic_reticulum)
   Genes: 4047.1

14. cytochrome P450 lanosterol 14-alpha-demethylase
   2 H+ + Lanosterol + 3 NADPH + 3 O2 => 4,4-dimethylcholesta-8,14,24-trienol + Formate + 4 H2O + 3 NADP+  (endoplasmic_reticulum)
   Genes: 1595.1

15. C-14 sterol reductase
   4,4-dimethylcholesta-8,14,24-trienol + H+ + NADPH => 4,4-dimethylzymosterol + NADP+  (endoplasmic_reticulum)
   Genes: 7108.1

16. C-4 sterol methyl oxidase (4,4-dimethylzymosterol)
   4,4-dimethylzymosterol + 3 H+ + 3 NADPH + 3 O2 => 4-Methylzymosterol intermediate 1 + 4 H2O + 3 NADP+  (endoplasmic_reticulum)
   Genes: 6307.1

17. C-3 sterol dehydrogenase (4-methylzymosterol), EC 5.3.3.1
   4-Methylzymosterol intermediate 1 + NAD+ => 4-Methylzymosterol intermediate 2 + CO2 + H+ + NADH  (endoplasmic_reticulum)
   Genes: 50814.1

18. C-4 methyl sterol oxidase
   4-Methylzymosterol intermediate 2 + NADP+ + O2 => CO2 + H+ + NADPH + zymosterol intermediate 2  (endoplasmic_reticulum)
   Genes: 50814.1

19. C-3 sterol keto reductase (zymosterol)
   H+ + NADPH + zymosterol intermediate 2 => NADP+ + zymosterol  (endoplasmic_reticulum)
   Genes: 3295.1

20. 24-dehydrocholesterol reductase [Precursor]
   FADH2 + zymosterol => FAD + Zymostenol  (endoplasmic_reticulum)
   Genes: 1718.1

21. 3-beta-hydroxysteroid-delta(8),delta(7)-isomerase, EC 5.3.3.5
   Zymostenol => 5alpha-Cholest-7-en-3beta-ol  (endoplasmic_reticulum)
   Genes: 10682.1

22. Lathosterol oxidase, EC 1.14.21.6
   H+ + 5alpha-Cholest-7-en-3beta-ol + NADPH + O2 => 7-Dehydrocholesterol + 2 H2O + NADP+  (endoplasmic_reticulum)
   Genes: 6309.1

23. 7-dehydrocholesterol reductase, EC 1.3.1.21
   7-Dehydrocholesterol + H+ + NADPH => Cholesterol + NADP+  (endoplasmic_reticulum)
   Genes: 1717.1

24. 3-beta-hydroxysteroid-delta(8),delta(7)-isomerase, EC 5.3.3.5
   zymosterol => Cholesta-7,24-dien-3beta-ol  (endoplasmic_reticulum)
   Genes: 10682.1

25. Lathosterol oxidase
   Cholesta-7,24-dien-3beta-ol + H+ + NADPH + O2 => 7-Dehydrodesmosterol + 2 H2O + NADP+  (endoplasmic_reticulum)
   Genes: 6309.1

26. 7-dehydrocholesterol reductase, EC 1.3.1.21
   7-Dehydrodesmosterol + H+ + NADPH => Desmosterol + NADP+  (endoplasmic_reticulum)
   Genes: 1717.1

27. 24-dehydrocholesterol reductase [Precursor]
   Desmosterol + FADH2 => Cholesterol + FAD  (endoplasmic_reticulum)
   Genes: 1718.1

28. 24-dehydrocholesterol reductase [Precursor]
   Cholesta-7,24-dien-3beta-ol + FADH2 => FAD + 5alpha-Cholest-7-en-3beta-ol  (endoplasmic_reticulum)
   Genes: 1718.1

29. C-4 methyl sterol oxidase
   4-Methylzymosterol intermediate 2 + NAD+ + O2 => CO2 + H+ + NADH + zymosterol intermediate 2  (endoplasmic_reticulum)
   Genes: (6307.1) or (50814.1)

30. C-3 sterol dehydrogenase (4-methylzymosterol)
   4-Methylzymosterol intermediate 1 + NADP+ => 4-Methylzymosterol intermediate 2 + CO2 + H+ + NADPH  (endoplasmic_reticulum)
   Genes: 50814.1

31. sterol O-acyltransferase (acyl-Coenzyme A: cholesterol acyltransferase) 1
   R group 1 Coenzyme A homo sapiens + Cholesterol => CoA + cholesterol ester  (cytoplasm)
   Genes: 6646.1

32. sterol O-acyltransferase (acyl-Coenzyme A: cholesterol acyltransferase) 1
   R group 2 Coenzyme A homo sapiens + Cholesterol => CoA + cholesterol ester  (cytoplasm)
   Genes: 6646.1

33. Hydroxymethylglutaryl CoA synthase (ir)
   Acetoacetyl-CoA + Acetyl-CoA + H2O => CoA + H+ + Hydroxymethylglutaryl-CoA  (mitochondrion)
   Genes: 3158.1

34. hydroxymethylglutaryl-CoA lyase, EC 4.1.3.4
   Hydroxymethylglutaryl-CoA => Acetoacetate + Acetyl-CoA  (mitochondrion)
   Genes: (3155.1) or (54511.1)

Genes: 1717.1, 3295.1, 50814.1, 1718.1, 6309.1, 4597.1, 3156.1, 3158.1, 2224.1, 3422.1, 91734.1, 6713.1, 10682.1, 1595.1, 6307.1, 39.1, 10654.1, 3155.1, 54511.1, 4598.1, 4047.1, 2222.1, 6646.1, 7108.1, 3157.2, 3157.1